Possible Homo sapiens genes, matched automatically to the figure's text: PAM, LRIT1, SHCBP1, DECR1, TALDO1, LRSAM1

Caption: Biosynthetic pathway of p‐CA formation. PAL: phenylalanine ammonia lyase, TAL: tyrosine ammonia lyase, and C4H: cinnamate‐4‐hydroxylase.
Paper: Discovery of Novel Tyrosine Ammonia Lyases for the Enzymatic Synthesis of p‐Coumaric Acid. Yannik Brack, et al. Chembiochem. 2022 May 18;23(10):e202200062. PMC9321829, SF1
Pathway figure: Novel Tyrosine Ammonia Lyases for the Enzymatic Synthesis of p‐Coumaric Acid
